Curated chemical-gene interactions, Comparative Toxicogenomics Database
Organism: Mus musculus

Effects on cell and tissue processes:
- the compound inhibits the reaction [INS protein results in increased establishment of protein localization to plasma membrane], in 3T3-L1 Cells (PMID 30591588)
- the compound inhibits the reaction [[INS protein results in increased establishment of protein localization to plasma membrane] which affects the localization of SLC2A4 protein], in 3T3-L1 Cells (PMID 30591588)

Compound: cephaelin (MeSH C005963)
